Myd88, myeloid differentiation primary response 88 (Rattus norvegicus)
============================================================

Lipid-related gene in the LIPID MAPS Proteome Database (LMP013199). Gene ID 301059. UniProt Q6Y1S1.

Alternate names: myeloid differentiation primary response protein MyD88; myeloid differentiation primary response gene 88;
Map Location: 8q32
Summary: an adaptor protein which binds toll-like receptors and links them to other downstream signalling molecules [RGD, Feb 2006]
Function: Adapter protein involved in the Toll-like receptor and IL-1 receptor signaling pathway in the innate immune response. Acts via IRAK1, IRAK2, IRF7 and TRAF6, leading to NF-kappa-B activation, cytokine secretion and the inflammatory response. Increases IL-8 transcription. Involved in IL-18-mediated signaling pathway. Activates IRF1 resulting in its rapid migration into the nucleus to mediate an efficient induction of IFN-beta, NOS2/INOS, and IL12A genes (By similarity). MyD88-mediated signaling in intestinal epithelial cells is crucial for maintenance of gut homeostasis and controls the expression of the antimicrobial lectin REG3G in the small intestine (By similarity)
Similarity: Contains 1 death domain. {ECO:0000255 PROSITE- ProRule:PRU00064}.
Similarity: Contains 1 TIR domain. {ECO:0000255 PROSITE- ProRule:PRU00204}.
Subcellular Location: Cytoplasm .
Subunit: Homodimer. Also forms heterodimers with TIRAP. Binds to TLR2, TLR4, IRAK1, IRAK2 and IRAK4 via their respective TIR domains. Interacts with IL18R1. Interacts with BMX, IL1RL1, IKBKE and IRF7. Interacts with LRRFIP1 and LRRFIP2; this interaction positively regulates Toll-like receptor (TLR) signaling in response to agonist. Interacts with FLII. LRRFIP1 and LRRFIP2 compete with FLII for MYD88-binding. Interacts with IRF1. Upon IL1B treatment, forms a complex with PELI1, IRAK1, IRAK4 and TRAF6; this complex recruits MAP3K7/TAK1, TAB1 and TAB2 to mediate NF-kappa-B activation. Direct binding of SMAD6 to PELI1 prevents the complex formation and hence negatively regulates IL1R-TLR signaling and eventually NF-kappa-B-mediated gene expression. May interact with PIK3AP1 (By similarity)
KEGG pathways: African trypanosomiasis; Apoptosis; Chagas disease (American trypanosomiasis); Hepatitis B; Herpes simplex infection; Influenza A; Legionellosis; Leishmaniasis; Malaria; Measles; NF-kappa B signaling pathway; Pertussis; Salmonella infection; Toll-like receptor signaling pathway; Toxoplasmosis; Tuberculosis
Reactome pathways: Activated TLR4 signalling; Cytokine Signaling in Immune system; Cytosolic sensors of pathogen-associated DNA; DEx/H-box helicases activate type I IFN and inflammatory cytokines production; Immune System; Innate Immune System; Interleukin-1 signaling; MyD88 cascade initiated on plasma membrane; MyD88 dependent cascade initiated on endosome; MyD88-independent cascade; MyD88:Mal cascade initiated on plasma membrane; RIG-I/MDA5 mediated induction of IFN-alpha/beta pathways; RIP-mediated NFkB activation via ZBP1; Signal Transduction; Signaling by Interleukins; Signalling by NGF; TAK1 activates NFkB by phosphorylation and activation of IKKs complex; TRAF6 mediated IRF7 activation; TRAF6 mediated IRF7 activation in TLR7/8 or 9 signaling; TRAF6 mediated NF-kB activation; TRAF6 mediated induction of NFkB and MAP kinases upon TLR7/8 or 9 activation; TRIF-mediated TLR3/TLR4 signaling; Toll Like Receptor 10 (TLR10) Cascade; Toll Like Receptor 2 (TLR2) Cascade; Toll Like Receptor 3 (TLR3) Cascade; Toll Like Receptor 4 (TLR4) Cascade; Toll Like Receptor 5 (TLR5) Cascade; Toll Like Receptor 7/8 (TLR7/8) Cascade; Toll Like Receptor 9 (TLR9) Cascade; Toll Like Receptor TLR1:TLR2 Cascade; Toll Like Receptor TLR6:TLR2 Cascade; Toll-Like Receptors Cascades; ZBP1(DAI) mediated induction of type I IFNs; p75 NTR receptor-mediated signalling; p75NTR recruits signalling complexes; p75NTR signals via NF-kB
GO function: Toll binding (IDA); interleukin-1 receptor binding (IPI); receptor binding (IPI)
GO process: 3'-UTR-mediated mRNA stabilization (IEA); JNK cascade (IMP); MyD88-dependent toll-like receptor signaling pathway (IEA); Toll signaling pathway (IDA); cellular response to mechanical stimulus (IEA); cytokine-mediated signaling pathway (IMP); defense response to Gram-positive bacterium (ISS); establishment of endothelial intestinal barrier (IEA); immunoglobulin mediated immune response (IEA); inflammatory response (IEA); innate immune response (IEA); lipopolysaccharide-mediated signaling pathway (IEA); negative regulation of growth of symbiont in host (IEA); positive regulation of I-kappaB kinase/NF-kappaB signaling (TAS); positive regulation of JNK cascade (IEA); positive regulation of NF-kappaB transcription factor activity (IEA); positive regulation of chemokine biosynthetic process (IEA); positive regulation of interleukin-17 production (IEA); positive regulation of interleukin-23 production (IEA); positive regulation of interleukin-6 production (IEA); positive regulation of lymphocyte proliferation (IEA); positive regulation of smooth muscle cell proliferation (IMP); positive regulation of tumor necrosis factor production (IEA); regulation of inflammatory response (IEA); response to interleukin-1 (IEA); response to molecule of fungal origin (IEA); response to peptidoglycan (IEA); response to virus (IEA); type I interferon biosynthetic process (IEA)
GO component: cytosol (TAS); plasma membrane (IEA); postsynaptic density (IDA); protein complex (IDA)
Domains: DEATH-like_dom; Death_domain; Myelin_different_resp_MyD88; Toll/interleukin-1 receptor homology (TIR) domain